Bbs5 (MGI:MGI:1919819)
GO-CAM causal activity model. Organism: Mus musculus.

Annotated activities:
- Bbs5 has RNA polymerase II-specific DNA-binding transcription factor binding [GO_REF:0000008]
- Bbs5 has protein binding; input Dzip1 [PMID 27979967]
Other statements:
- Bbs5 (located in axoneme (part of photoreceptor cell)) [PMID 24833722]
- Bbs5 (located in centriolar satellite) [PMID 27979967]
- Bbs5 (located in ciliary basal body) [PMID 22922713]
- Bbs5 (located in cilium) [PMID 27979967]
- Bbs5 (part of BBSome (part of retina)) [PMID 20603001]
- Bbs5 (part of BBSome (part of testis)) [PMID 22072986]
- Bbs5 (part of BBSome) [GO_REF:0000008]